Gluconolactone Drug Metabolism Action Pathway (SMP0143892)

Organism: Homo sapiens
Category: Drug Action

Compounds and other labels in the diagram
Gluconolactone